MNXR197540: RXN-9564.c

Reaction: 2-ethyl-4-hydroxy-2-methyl-3(2H)-furanone + NADP(+) = H(+) + NADPH + (2E)-2-ethylidene-4-hydroxy-5-methylfuran-3(2H)-one
Mass and charge balanced.
Compounds:
- 2-ethyl-4-hydroxy-2-methyl-3(2H)-furanone (MNXM1370119; seedM:cpd22599), C7H10O3, charge 0, SMILES CCC1OC(C)C(=O)C1=O
- NADP(+) (MNXM5; chebi:58349), C21H25N7O17P3, charge -3, SMILES NC(=O)C1=CC=C[N+]([C@@H]2O[C@H](COP(=O)([O-])OP(=O)([O-])OC[C@H]3O[C@@H](N4C=NC5=C4N=CN=C5N)[C@H](OP(=O)([O-])[O-])[C@@H]3O)[C@@H](O)[C@H]2O)=C1
- H(+) (MNXM1; mnx:PROTON), H, charge 1, SMILES [H+]
- NADPH (MNXM738702; chebi:57783), C21H26N7O17P3, charge -4, SMILES NC(=O)C1=CN([C@@H]2O[C@H](COP(=O)([O-])OP(=O)([O-])OC[C@H]3O[C@@H](N4C=NC5=C4N=CN=C5N)[C@H](OP(=O)([O-])[O-])[C@@H]3O)[C@@H](O)[C@H]2O)C=CC1
- (2E)-2-ethylidene-4-hydroxy-5-methylfuran-3(2H)-one (MNXM9403; chebi:137994), C7H8O3, charge 0, SMILES C/C=C1/OC(C)=C(O)C1=O

The same reaction in each source database:
- ModelSEED rxn25669 (RXN-9564.c): NADPH + H+ + (2E)-2-ethylidene-4-hydroxy-5-methyl-3(2H)-furanone = NADP + 2-ethyl-4-hydroxy-2-methyl-3(2H)-furanone
